phospholipase A1 (EC 3.1.1.32): catalytic mechanism

The outer membrane phospholipase A (OMPLA) is an integral membrane enzyme present in the outer membrane of Gram-negative bacteria. It catalyses the hydrolysis of acylester bonds in phospholipids. The physiological function of OMPLA is still not known.
Reference protein: Phospholipase A1, pldA (P0A921) of Escherichia coli (strain K12)
Reaction: 1,2-diacyl-sn-glycero-3-phosphocholine (CHEBI:57643) + water (CHEBI:15377) => 2-acyl-sn-glycero-3-phosphocholine (CHEBI:57875) + fatty acid anion (CHEBI:28868) + hydron (CHEBI:15378)

Catalytic residues:
- Ser164 (Ser144 in PDB 1qd6 chain C, CATH 2.40.230.10): covalently attached, nucleofuge, nucleophile, proton acceptor, proton donor
- His162 (His142 in PDB 1qd6 chain C, CATH 2.40.230.10): proton acceptor, proton donor
- Ser172 (Ser152 in PDB 1qd6 chain C, CATH 2.40.230.10): metal ligand
- Asn176 (Asn156 in PDB 1qd6 chain C, CATH 2.40.230.10): electrostatic stabiliser, increase basicity
- Gly166 (Gly146 in PDB 1qd6 chain C, CATH 2.40.230.10), main-N: electrostatic stabiliser
- Ser126 (Ser106 in PDB 1qd6 chain D, CATH 2.40.230.10), main-N: metal ligand
- Arg167 (Arg147 in PDB 1qd6 chain C, CATH 2.40.230.10), main-N: metal ligand

Mechanism proposal 1 (rating 3 of 3): The mechanism of OMPLA is analogous to that of serine hydrolases. His162 acts as a base to deprotonate the side chain of Ser164 to allow its nucleophilic attack on the ester bond. The tetrahedral transition state is stabilised by an oxyanion hole formed by the amide of Gly166 and 2 water molecules. His162 protonates the leaving group and then deprotonates a water molecule to allow its nucleophilic attack on the acylenzyme intermediate. The essential Ca2+ ion increases the nucleophilicity of the serine and polarises the ester carbonyl bond to facilitate the nucleophilic attack. It is also involved in the oxyanion stabilisation.
Step 1. His162 acts as a general base activating the Ser164 hydroxyl group for nucleophilic attack on the carbonyl carbon of the ester bond. The third component of this catalytic triad- Asn176 acts to increase the basicity of the histidine. The oxyanion intermediate formed is stabilized by the amide group of Gly166, the calcium ion and the water molecules coordinated to the calcium.
Step 2. The tetrahedral intermediate collapses and 2-acyl-sn-glycero-3-phosphocholine is eliminated.
Step 3. His162 activates water for nucleophilic attack and another oxyanion intermediate is formed.
Step 4. The tetrahedral intermediate collapses and Ser164 is eliminated.
Chemical components: bimolecular nucleophilic addition, intermediate terminated, overall product formed, native state of enzyme regenerated, unimolecular elimination by the conjugate base, overall reactant used, intermediate formation, proton transfer
References: A Conserved Histidine Residue of Escherichia Coli Outer-Membrane Phospholipase A is Important for Activity (PMID:8575454); Inactivation of Escherichia coli outer-membrane phospholipase A by the affinity label hexadecanesulfonyl fluoride. Evidence for an active-site serine (PMID:2040286); Escherichia coliOuter Membrane Phospholipase A: Role of Two Serines in Enzymatic Activity† (PMID:8672479); Structural evidence for dimerization-regulated activation of an integral membrane phospholipase (PMID:10537112); doi:doi:10.1016/S0022-2836(03)00718-6
